SEC14L1: innate immunity interactions
Curated in InnateDB. Organism: Homo sapiens.

SEC14L1 physically associates with DDX58 (physical association). anti bait coimmunoprecipitation, epithelial cell, embryonic kidney cell line, PMID 23843640